Organisms with evidence: Nicotiana tabacum
Source: MetaCyc

Reactions in order:
1. β-nicotinamide D-ribonucleotide + H2O => 1-(β-D ribofuranosyl)nicotinamide + phosphate (EC 3.1.3.5)
   enzyme: NMN 5'-nucleotidase [Haemophilus influenzae], encoded by hel (HI_0693)
   enzyme: β-nicotinamide D-ribonucleotide phosphohydrolase [Homo sapiens], encoded by NT5E (P21589)
   enzyme: NMN 5'-nucleotidase [Haemophilus influenzae], encoded by nadN (HI_0206); located in periplasm (sensu Gram-negative Bacteria)
   follows step 11
2. 1-(β-D ribofuranosyl)nicotinamide + H2O => D-ribofuranose + nicotinamide + H+ (EC 3.2.2.3)
   enzyme: nicotinamide ribose nucleosidase [Saccharomyces cerevisiae], encoded by URH1 (YDR400W); located in nuclear lumen, cytosol
3. β-nicotinamide D-ribonucleotide + H2O => D-ribofuranose 5-phosphate + nicotinamide + H+ (EC 3.2.2.14, 3.2.2.6)
   enzyme: NMN nucleosidase, gene not recorded
   follows step 11
4. nicotinamide + H2O => ammonium + nicotinate (EC 3.5.1.19)
   enzyme: nicotinamidase, gene not recorded
   enzyme: nicotinamide amidase [Pseudomonas chlororaphis], encoded by amdA (P27765)
   enzyme: nicotinamidase [Escherichia coli], encoded by pncA (b1768); inhibited by NAD+ (competitive); located in cytosol
   enzyme: nicotinamidase [Saccharomyces cerevisiae], encoded by PNC1 (YGL037C); inhibited by ADP (noncompetitive), β-nicotinamide D-ribonucleotide (competitive), ADP-D-ribose (noncompetitive), NAD+ (competitive)
   follows step 2
5. nicotinate + 5-phospho-α-D-ribose 1-diphosphate + ATP + H2O => β-nicotinate D-ribonucleotide + diphosphate + ADP + phosphate (EC 6.3.4.21)
   enzyme: nicotinate phosphoribosyl transferase, gene not recorded
   enzyme: nicotinate phosphoribosyltransferase, gene not recorded; activated by ATP
   enzyme: nicotinate phosphoribosyltransferase [Escherichia coli], encoded by pncB (b0931); located in cytosol
   enzyme: nicotinate phosphoribosyl transferase [Saccharomyces cerevisiae], encoded by NPT1
   follows step 6
6. β-nicotinate D-ribonucleotide + H2O => D-ribofuranose 5-phosphate + nicotinate + H+ (EC 3.2.2.M4)
   enzyme: NaMN nucleosidase, gene not recorded
   follows step 8
7. H+ + nicotinate + D-ribulose 1-phosphate => β-D-ribosylnicotinate + phosphate (EC 2.4.2.-)
   no enzyme is linked to this step in the database
   follows step 4
8. β-D-ribosylnicotinate + ATP => H+ + β-nicotinate D-ribonucleotide + ADP (EC 2.7.1.173)
   enzyme: nicotinate riboside kinase [Saccharomyces cerevisiae], encoded by NRK1 (YNL129W)
9. β-nicotinate D-ribonucleotide + ATP + H+ => nicotinate adenine dinucleotide + diphosphate (EC 2.7.7.18)
   enzyme: nicotinamide mononucleotide adenylyltransferase [Homo sapiens], encoded by NMNAT3 (FKSG76), NMNAT2 (Q9BZQ4), NMNAT1 (Q9HAN9)
   enzyme: nicotinate mononucleotide adenylyltransferase, gene not recorded
   enzyme: nicotinate nucleotide adenylyltransferase [Saccharomyces cerevisiae], encoded by NMA2 (YGR010W)
   enzyme: nicotinate nucleotide adenylyltransferase [Saccharomyces cerevisiae], encoded by NMA1 (YLR328W); activated by Ni2+; inhibited by Hg2+
   enzyme: nicotinate-mononucleotide adenylyltransferase [Escherichia coli], encoded by nadD (b0639); cofactors: Mg2+; activated by K+; located in cytosol
   follows step 5
10. ATP + nicotinate adenine dinucleotide + L-glutamine + H2O => H+ + L-glutamate + AMP + diphosphate + NAD+ (EC 6.3.5.1)
   enzyme: glutamine-dependent NAD(+) synthetase [Homo sapiens], encoded by NADSYN1 (Q6IA69)
   enzyme: NAD+ synthetase, glutamine dependent [Escherichia coli], encoded by nadE (b1740); located in cytosol
   enzyme: NAD synthetase (glutamine dependent), gene not recorded
   enzyme: glutamine-dependent NAD synthase, gene not recorded
   enzyme: glutamine-dependent NAD(+) synthetase [Saccharomyces cerevisiae], encoded by QNS1
11. NAD+ + H2O => AMP + β-nicotinamide D-ribonucleotide + 2 H+ (EC 3.6.1.22)
   enzyme: NAD pyrophosphatase [Haemophilus influenzae], encoded by nadN (HI_0206); inhibited by ADP, AMP; located in periplasm (sensu Gram-negative Bacteria)
   enzyme: NAD pyrophosphatase, gene not recorded
   enzyme: NADH pyrophosphatase, gene not recorded (protein NADH pyrophosphatase 1)
   enzyme: NAD pyrophosphatase [Saccharomyces cerevisiae], encoded by NPY1
   enzyme: NAD pyrophosphatase [Salmonella enterica], encoded by pnuE; located in periplasm (sensu Gram-negative Bacteria)
   follows step 1

Genes (21): hel, NT5E, nadN, URH1, amdA, pncA, PNC1, pncB, NPT1, NRK1, NMNAT3, NMNAT2, NMA2, NMNAT1, NMA1, nadD, NADSYN1, nadE, QNS1, NPY1, pnuE

The pathway described above is: NAD salvage (plants)

Identifier: PWY-5381
Synonyms: pyridine nucleotide cycling (plants)
Pathway class: NAD Biosynthesis
Linked pathways: β-nicotinate D-ribonucleotide -> NAD de novo biosynthesis I
Expected taxonomic range: Viridiplantae
References: PMID 6295388, 4306794, 13790768, 16658750, 16714307, 11198422, 15837705

Summary:
General Background

The pyridine nucleotide NAD and NADP are ubiquitous coenzymes that may have impact on virtually every metabolic pathway in the cell [PMID 16714307] [Moat87]. The biosynthesis of NAD in plants is realized via two major routes the de novo synthesis of NAD (see NAD biosynthesis I (from aspartate)) and the pyridine nucleotide cycle (this pathway). The name of the latter was coined to summarize the various routes of degradation and salvage of pyridine compounds [PMID 4306794]. In dependence on the plant species investigated the pyridine nucleotide cycle may involve a varying number of steps emphasizing the flexibility of this pathway in response to organism-specific and/or environmental conditions [PMID 15837705].

The pyridine nucleotide cycling pathway ensures the homeostatic replenishment of NAD when the coenzyme has been involved in NAD consuming reactions. The pathway is fairly similar to the bacterial variant ( NAD salvage pathway I) with the exception that some enzymes, e.g. NMN amidohydrolase, NAD synthase (NH3-dependent) have not been identified in plants, and that plants are capable of by-passing enzymes under certain conditions, hence conferring a broader adaptability [PMID 16714307].

About This Pathway

The anaplerotic enzyme of the pyridine nucleotide cycle is quinolinic acid phosphoribosyltransferase (QPRtase) ( NAD biosynthesis I (from aspartate)) forming β-nicotinate D-ribonucleotide (nicotinate mononucleotide, NaMN) which may be considered as the start compound of this cycle [Wagner84] [PMID 11198422]. From there two different routes can be taken to produce nicotinate, an important intermediate that gives rise to several secondary metabolites, e.g. trigonelline ( trigonelline biosynthesis).

The enzyme catalyzing the direct conversion to nicotinate, i.e. NaMN nucleosidase (synonym NaMN glycohydrolase - NaMN-Ghase) has been partially purified from tobacco. The other route comprises several enzymatic steps that include the formation of the main intermediates nicotinate adenine dinucleotide (NaAD), NAD, nicotinamide mononucleotide (NMN) and nicotinamide. The enzyme that catalyzes the final step of the formation of nicotinate from nicotinamide, i.e. nicotinamidase has been identified in several plants [PMID 13790768, 15837705] indicating the main stream of this pathway. The reverse reaction catalyzed by nicotinamide phosphoribosyltransferase (NPRT) has not been detected in plants [PMID 15837705]. The final step closing the cycle by converting nicotinate to nicotinate mononucleotide (NaMN) is catalyzed by nicotinic acid phosphoribosyltransferase (Na-PRtase) [PMID 16658750]. This enzyme expressed a high affinity towards nicotinate but did not accept nicotinamide as its counterpart enzyme in animals [Wagner86b].

The pathway displays two additional routes that can be taken to form either nicotinamide from NMN or nicotinate mononucleotide (NaMN) from nicotinate. Both form the nucleotide riboside intermediates that are catabolized by 5'-nucleotidase and NMN nucleosidase (via NMN riboside) and nucleoside phosphorylase and nicotinate ribose kinase (via nicotinate riboside), respectively. Some of those activities and the nucleoside ribosides have been found in plants [PMID 16714307, 15837705, 6295388] but the enzymes remain to be further characterized.
